Glycerophospholipid metabolism in Thermococcus onnurineus (strain NA1)

Class: Membrane lipid metabolism

Member: Digeranylgeranylglyceryl phosphate synthase, gene TON_1950, UniProt B6YW76, EC 2.5.1.42
  sn-3-O-(geranylgeranyl)glycerol 1-phosphate + (2E,6E,10E)-geranylgeranyl diphosphate = 2,3-bis-O-(geranylgeranyl)-sn-glycerol 1-phosphate + diphosphate [RHEA:18109]
  Cofactors: Mg(2+)
  Location: Cell membrane; Multi-pass membrane protein
  Evidence for the pathway: by sequence model
Member: CDP-archaeol synthase, gene carS (TON_1624), UniProt B6YUC9, EC 2.7.7.67
  2,3-bis-O-(geranylgeranyl)-sn-glycerol 1-phosphate + CTP + H(+) = CDP-2,3-bis-O-(geranylgeranyl)-sn-glycerol + diphosphate [RHEA:25690]
  Cofactors: Mg(2+)
  Location: Cell membrane; Multi-pass membrane protein
  Evidence for the pathway: by sequence model
